A drug

## Properties
* Formula: C105H188N42O30. (C2H4O2)n

## Efficacy
* Neuroprotectant, PSD95 inhibitor

## Targets
* DLG4 (PSD95)

## Pathways of the targets
* Hippo signaling pathway (hsa04390)
* Glutamatergic synapse (hsa04724)
* Pathways of neurodegeneration - multiple diseases (hsa05022)

The drug described above: Nerinetide acetate (USAN)
KEGG drug D11730

## Comment
* Treatment of acute ischemic stroke
* Chemical structure group: DG03092

## Cross-references
* CAS: 2273883-75-1
* PubChem: 405226596
